Category: Vertex Headache
Organism: Homo sapiens
Source: DisGeNet, disease

Members (5):
CSF3, GNRH1, IFNA2, IL6, OXT